# 46,XY disorder of sex development due to testosterone secretion defect
KEGG disease H00608
Category: Reproductive system disease

46,XY disorders of sex development (46,XY DSD) are characterized by ambiguous or female external genitalia, caused by incomplete intrauterine masculinization, and the presence or absence of Mullerian structures. Several enzymatic defects that result in insufficient production of testosterone have been reported. And impaired differentiation of Leydig cell, which secretes testosterone, can lead to 46,XY DSD.

[Genes]
  (LCH) LHCGR (luteinizing hormone/choriogonadotropin receptor)
  HSD17B3 (hydroxysteroid 17-beta dehydrogenase 3)
  (PPSH) SRD5A2 (steroid 5 alpha-reductase 2)

[Pathways]
  Steroid hormone biosynthesis (hsa00140)

[Networks]
  Steroid hormone biosynthesis (nt06019)

[Parent group]
  Male hypogonadism

[Subgroups]
  Leydig cell hypoplasia (LCH)
  Congenital adrenal hyperplasia
  17 beta-hydroxysteroid dehydrogenase deficiency
  Pseudovaginal perineoscrotal hypospadias (PPSH)

[Classification]
  Human diseases in ICD-11 classification > 20 Developmental anomalies > Multiple developmental anomalies or syndromes > LD2A  Malformative disorders of sex development
  Pathway-based classification of diseases > Lipid/glycolipid metabolism > nt06019  Steroid hormone biosynthesis

[Cross-references]
  ICD-11: LD2A.3
  MeSH: D058490
  OMIM: 238320 264300 264600

[References]
  Hughes IA. Disorders of sex development: a new definition and classification. Best Pract Res Clin Endocrinol Metab 22:119-34 (2008) doi:10.1016/j.beem.2007.11.001
  Mendonca BB et al. 46,XY disorders of sex development (DSD). Clin Endocrinol (Oxf) 70:173-87 (2009) doi:10.1111/j.1365-2265.2008.03392.x
  Kremer H et al. Male pseudohermaphroditism due to a homozygous missense mutation of the luteinizing hormone receptor gene. Nat Genet 9:160-4 (1995) PMID:7719343 [LHCGR]
  Andersson S et al. Molecular genetics and pathophysiology of 17 beta-hydroxysteroid dehydrogenase 3 deficiency. J Clin Endocrinol Metab 81:130-6 (1996) PMID:8550739 [HSD17B3]
  Andersson S et al. Deletion of steroid 5 alpha-reductase 2 gene in male pseudohermaphroditism. Nature 354:159-61 (1991) PMID:1944596 [SRD5A2]
